ModelSEED biochemistry: compounds

Hatomasterol (cpd09859): formula C28H46O3, charge 0, mass 430.0; SMILES CC(C)C(C)/C=C/[C@@H](C)[C@H]1CC[C@H]2[C@@H]3[C@H](O)[C@@H](O)[C@]45C[C@@H](O)CC[C@]4(C5)[C@H]3CC[C@]12C; InChIKey CREDXYMKNYHUGY-DEEMEZQZSA-N; KEGG C14160
Gibberellin A15 (cpd09861): formula C20H25O4, charge -1, mass 329.0; SMILES C=C1C[C@]23C[C@H]1CC[C@H]2[C@@]12CCC[C@](C)(C(=O)OC1)[C@H]2[C@@H]3C(=O)[O-]; InChIKey MXCOJKLBLFWFNI-IATJTFMBSA-M; synonyms GA15; GA15 (closed lactone form); gibberellin A15 (closed lactone form); KEGG C14162; MetaCyc CPD-6971; reaction: O2 + 2-Oxoglutarate + Gibberellin A15 => CO2 + Succinate + Gibberellin A37 (rxn24375)
Phenyl salicylate (cpd09862): formula C13H10O3, charge 0, mass 214.0; SMILES O=C(Oc1ccccc1)c1ccccc1O; InChIKey ZQBAKBUEJOMQEX-UHFFFAOYSA-N; KEGG C14163
Acetrizoic acid (cpd09863): formula C9H5I3NO3, charge -1, mass 556.0; SMILES CC(=O)Nc1c(I)cc(I)c(C(=O)[O-])c1I; InChIKey GNOGSFBXBWBTIG-UHFFFAOYSA-M; KEGG C14164
Metrizoic acid (cpd09864): formula C12H10I3N2O4, charge -1, mass 627.0; SMILES CC(=O)Nc1c(I)c(C(=O)[O-])c(I)c(N(C)C(C)=O)c1I; InChIKey GGGDNPWHMNJRFN-UHFFFAOYSA-M; KEGG C14165
alpha-Eucaine (cpd09865): formula C19H28NO4, charge 1, mass 333.0; SMILES COC(=O)C1(OC(=O)c2ccccc2)CC(C)(C)[NH+](C)C(C)(C)C1; InChIKey MJMZACWQGQGLBI-UHFFFAOYSA-O; KEGG C14166
beta-Eucaine (cpd09866): formula C15H22NO2, charge 1, mass 247.0; SMILES CC1CC(OC(=O)c2ccccc2)CC(C)(C)[NH2+]1; InChIKey ZYHGIAPHLSTGMX-UHFFFAOYSA-O; KEGG C14167
3-(Dimethylamino)propyl benzoate (cpd09867): formula C12H18NO2, charge 1, mass 208.0; SMILES C[NH+](C)CCCOC(=O)c1ccccc1; InChIKey HYFRSDYVPRIFOE-UHFFFAOYSA-O; KEGG C14168
Stovaine (cpd09868): formula C14H22NO2, charge 1, mass 236.0; SMILES CCC(C)(C[NH+](C)C)OC(=O)c1ccccc1; InChIKey FDMBBCOBEAVDAO-UHFFFAOYSA-O; synonyms Amylocaine; KEGG C14169
p-Aminosalicylic acid methyl ester (cpd09869): formula C8H9NO3, charge 0, mass 167.0; SMILES COC(=O)c1ccc(N)cc1O; InChIKey QQOXBFUTRLDXDP-UHFFFAOYSA-N; KEGG C14170
Orthoform (cpd09870): formula C8H9NO3, charge 0, mass 167.0; SMILES COC(=O)c1ccc(O)c(N)c1; InChIKey VNQABZCSYCTZMS-UHFFFAOYSA-N; synonyms Orthocaine; KEGG C14171
Hexylcaine (cpd09871): formula C16H24NO2, charge 1, mass 262.0; SMILES CC(C[NH2+]C1CCCCC1)OC(=O)c1ccccc1; InChIKey DKLKMKYDWHYZTD-UHFFFAOYSA-O; KEGG C14172
Metycaine (cpd09872): formula C16H24NO2, charge 1, mass 261.0; SMILES CC1CCCC[NH+]1CCCOC(=O)c1ccccc1; InChIKey YQKAVWCGQQXBGW-UHFFFAOYSA-O; synonyms Piperocaine; KEGG C14173
Allocain-S (cpd09873): formula C20H26NO2, charge 1, mass 312.0; SMILES CC[NH+](CC)C(C)C(OC(=O)c1ccccc1)c1ccccc1; InChIKey YOGZOJPVXCHKKZ-UHFFFAOYSA-O; KEGG C14174
Diethyl phthalate (cpd09874): formula C12H14O4, charge 0, mass 222.0; SMILES CCOC(=O)c1ccccc1C(=O)OCC; InChIKey FLKPEMZONWLCSK-UHFFFAOYSA-N; synonyms Diethyl 1,2-benzenedicarboxylate; KEGG C14175
Chlordane (cpd09875): formula C10H6Cl8, charge 0, mass 406.0; SMILES ClC1=C(Cl)C2(Cl)C3C(Cl)C(Cl)CC3C1(Cl)C2(Cl)Cl; InChIKey BIWJNBZANLAXMG-UHFFFAOYSA-N; synonyms 1,2,4,5,6,7,10,10-Octachloro-4,7,8,9-tetrahydro-4,7-methyleneindane; 1,2,4,5,6,7,8,8-octachloro-2,3,3a,4,7,7a-hexahydro-1H-4,7-methanoindene; chlorindan; KEGG C14176; MetaCyc CPD-20498
Lombricine (cpd09876): formula C6H15N4O6P, charge 0, mass 270.0; SMILES NC(=[NH2+])NCCOP(=O)([O-])OC[C@H]([NH3+])C(=O)[O-]; InChIKey GSDBGCKBBJVPNC-BYPYZUCNSA-N; synonyms (9S)-1-amino-9-azaniumyl-1-iminio-6-oxido-5,7-dioxa-2-aza-6-phosphadecan-10-oate 6-oxide; L-Lombricine; L-lombricine; L-lombricine zwitterion; KEGG C14177; MetaCyc CPD-19126; ChEBI 57825; reaction: ATP + Lombricine <=> ADP + H+ + N-Phospholombricine (rxn04785)
2-Benzothiazolesulfonamide (cpd09880): formula C7H6N2O2S2, charge 0, mass 214.0; SMILES NS(=O)(=O)c1nc2ccccc2s1; InChIKey SDYMYAFSQACTQP-UHFFFAOYSA-N; KEGG C14181
m-Benzenedisulfonamide (cpd09881): formula C6H8N2O4S2, charge 0, mass 236.0; SMILES NS(=O)(=O)c1cccc(S(N)(=O)=O)c1; InChIKey HUYYFHGIHVULSU-UHFFFAOYSA-N; synonyms 1,3-Benzenedisulfonamide; KEGG C14182
ML-236A (cpd09882): formula C18H26O4, charge 0, mass 306.0; SMILES C[C@H]1C=CC2=CCC[C@H](O)[C@@H]2[C@H]1CC[C@@H]1C[C@@H](O)CC(=O)O1; InChIKey WWSNTLOVYSRDEL-DZSDEGEFSA-N; synonyms (4R,6R)-4-hydroxy-6-{2-[(1S,2S,8S,8aR)-8-hydroxy-2-methyl-1,2,6,7,8,8a-hexahydronaphthalen-1-yl]ethyl}oxan-2-one; (4R,6R)-4-hydroxy-6-{2-[(1S,2S,8S,8aR)-8-hydroxy-2-methyl-1,2,6,7,8,8a-hexahydronaphthalen-1-yl]ethyl}tetrahydro-2H-pyran-2-one; Antibiotic ML 236A; Compactin diol lactone; ML 236A; compactin diol lactone; desmethylmonacolin J; KEGG C14183; ChEBI 34652; reaction: H2O + ML-236B => H+ + ML-236A + (S)-2-methylbutanoate (rxn55319)
Mirex (cpd09883): formula C10Cl12, charge 0, mass 540.0; SMILES ClC1(Cl)C2(Cl)C3(Cl)C4(Cl)C(Cl)(Cl)C5(Cl)C3(Cl)C1(Cl)C5(Cl)C24Cl; InChIKey GVYLCNUFSHDAAW-UHFFFAOYSA-N; KEGG C14184
Heptachlor (cpd09884): formula C10H5Cl7, charge 0, mass 370.0; SMILES ClC1=C(Cl)C2(Cl)C3C(Cl)C=CC3C1(Cl)C2(Cl)Cl; InChIKey FRCCEHPWNOQAEU-UHFFFAOYSA-N; synonyms Heptachlorane; KEGG C14185
Prometon (cpd09885): formula C10H19N5O, charge 0, mass 225.0; SMILES COc1nc(NC(C)C)nc(NC(C)C)n1; InChIKey ISEUFVQQFVOBCY-UHFFFAOYSA-N; synonyms 2,4-Bis(isopropylamino)-6-methoxy-1,3,5-triazine; KEGG C14186
o,p'-DDT (cpd09886): formula C14H9Cl5, charge 0, mass 352.0; SMILES Clc1ccc(C(c2ccccc2Cl)C(Cl)(Cl)Cl)cc1; InChIKey CVUGPAFCQJIYDT-UHFFFAOYSA-N; synonyms 1,1,1-Trichloro-2-(o-chlorophenyl)-2-(p-chlorophenyl)ethane; 2-(2-Chlorophenyl)-2-(4-chlorophenyl)-1,1,1-trichloroethane; KEGG C14187
3-tert-Butylphenol (cpd09887): formula C10H14O, charge 0, mass 150.0; SMILES CC(C)(C)c1cccc(O)c1; InChIKey CYEKUDPFXBLGHH-UHFFFAOYSA-N; KEGG C14188
2,4,6-Trichloro-4'-biphenylol (cpd09888): formula C12H7Cl3O, charge 0, mass 272.0; SMILES Oc1ccc(-c2c(Cl)cc(Cl)cc2Cl)cc1; InChIKey LTQJFLVGNGVJCX-UHFFFAOYSA-N; synonyms 4-Hydroxy-2',4',6'-trichlorobiphenyl; KEGG C14189
2,3,4,5-Tetrachloro-4'-biphenylol (cpd09889): formula C12H6Cl4O, charge 0, mass 306.0; SMILES Oc1ccc(-c2cc(Cl)c(Cl)c(Cl)c2Cl)cc1; InChIKey RESKVBRHSNTJNG-UHFFFAOYSA-N; synonyms 4-Hydroxy-2',3',4'-5'-tetrachlorobiphenyl; KEGG C14190
2-Chloro-4,4'-biphenyldiol (cpd09890): formula C12H9ClO2, charge 0, mass 220.0; SMILES Oc1ccc(-c2ccc(O)cc2Cl)cc1; InChIKey SDDOUBZCBHJDLO-UHFFFAOYSA-N; synonyms 2-Chloro-(1,1'-biphenyl)-4,4'-diol; KEGG C14191
2,6-Dichloro-4'-biphenylol (cpd09891): formula C12H8Cl2O, charge 0, mass 238.0; SMILES Oc1ccc(-c2c(Cl)cccc2Cl)cc1; InChIKey WJZSSXLAIVPJLA-UHFFFAOYSA-N; synonyms 2',6'-Dichloro-(1,1'-biphenyl)-4-ol; KEGG C14192
2,5-Dichloro-4'-biphenylol (cpd09892): formula C12H8Cl2O, charge 0, mass 238.0; SMILES Oc1ccc(-c2cc(Cl)ccc2Cl)cc1; InChIKey BTORSXCJJIWNIS-UHFFFAOYSA-N; synonyms 2',5'-Dichloro-(1,1'-biphenyl)-4-ol; KEGG C14193
3,3',5,5'-Tetrachloro-4,4'-biphenyldiol (cpd09893): formula C12H5Cl4O2, charge -1, mass 320.0; SMILES [O-]c1c(Cl)cc(-c2cc(Cl)c(O)c(Cl)c2)cc1Cl; InChIKey YCYDXOVJXVALHY-UHFFFAOYSA-M; KEGG C14194
4-Chloro-4'-biphenylol (cpd09894): formula C12H9ClO, charge 0, mass 204.0; SMILES Oc1ccc(-c2ccc(Cl)cc2)cc1; InChIKey ICVFJPSNAUMFCW-UHFFFAOYSA-N; synonyms 4-Chloro-4'-hydroxybiphenyl; KEGG C14195
2,3,5,6-Tetrachloro-4,4'-biphenyldiol (cpd09895): formula C12H5Cl4O2, charge -1, mass 321.0; SMILES [O-]c1c(Cl)c(Cl)c(-c2ccc(O)cc2)c(Cl)c1Cl; InChIKey ZTJLKJPIKUPJIB-UHFFFAOYSA-M; KEGG C14196
2,2',3,3',6,6'-Hexachloro-4-biphenylol (cpd09896): formula C12H4Cl6O, charge 0, mass 374.0; SMILES Oc1cc(Cl)c(-c2c(Cl)ccc(Cl)c2Cl)c(Cl)c1Cl; InChIKey RKIONRVDQIIZMY-UHFFFAOYSA-N; synonyms 4-Hydroxy-PCB 136; KEGG C14197
2,2'3,4',6,6'-Hexachloro-4-biphenylol (cpd09897): formula C12H4Cl6O, charge 0, mass 374.0; SMILES Oc1cc(Cl)c(-c2c(Cl)cc(Cl)cc2Cl)c(Cl)c1Cl; InChIKey CTRVPKRXJXIHDV-UHFFFAOYSA-N; KEGG C14198
2,2',5,5'-TCB (cpd09898): formula C12H6Cl4, charge 0, mass 290.0; SMILES Clc1ccc(Cl)c(-c2cc(Cl)ccc2Cl)c1; InChIKey HCWZEPKLWVAEOV-UHFFFAOYSA-N; synonyms 2,2',5,5'-Tetrachlorobiphenyl; PCB 52; KEGG C14199
Butylphen (cpd09899): formula C10H14O, charge 0, mass 150.0; SMILES CC(C)(C)c1ccc(O)cc1; InChIKey QHPQWRBYOIRBIT-UHFFFAOYSA-N; synonyms 4-tert-Butylphenol; KEGG C14200
2,2',4,4',5,5'-Hexachlorobiphenyl (cpd09900): formula C12H4Cl6, charge 0, mass 358.0; SMILES Clc1cc(Cl)c(-c2cc(Cl)c(Cl)cc2Cl)cc1Cl; InChIKey MVWHGTYKUMDIHL-UHFFFAOYSA-N; synonyms PCB 153; KEGG C14201
2,2',4,4',6,6'-Hexachlorobiphenyl (cpd09901): formula C12H4Cl6, charge 0, mass 358.0; SMILES Clc1cc(Cl)c(-c2c(Cl)cc(Cl)cc2Cl)c(Cl)c1; InChIKey ICOAEPDGFWLUTI-UHFFFAOYSA-N; synonyms PCB 155; KEGG C14202
2,2',3,3',5,5'-Hexachloro-6-biphenylol (cpd09902): formula C12H4Cl6O, charge 0, mass 374.0; SMILES Oc1c(Cl)cc(Cl)c(Cl)c1-c1cc(Cl)cc(Cl)c1Cl; InChIKey DAGZTNVPVSJCJP-UHFFFAOYSA-N; KEGG C14203
Hydroxyflutamide (cpd09903): formula C11H11F3N2O4, charge 0, mass 292.0; SMILES CC(C)(O)C(=O)Nc1ccc([N+](=O)[O-])c(C(F)(F)F)c1; InChIKey YPQLFJODEKMJEF-UHFFFAOYSA-N; KEGG C14204
4-t-Octylphenol (cpd09904): formula C14H22O, charge 0, mass 206.0; SMILES CC(C)(C)CC(C)(C)c1ccc(O)cc1; InChIKey ISAVYTVYFVQUDY-UHFFFAOYSA-N; synonyms 4-(1,1,3,3-Tetramethylbutyl)phenol; 4-tert-Octylphenol; KEGG C14205
M1 (cpd09905): formula C12H10Cl2NO4, charge -1, mass 302.0; SMILES C=CC(C)(OC(=O)Nc1cc(Cl)cc(Cl)c1)C(=O)[O-]; InChIKey KTXGWKXVQGCPAR-UHFFFAOYSA-M; synonyms 2-(((3,5-Dichlorophenyl)carbamoyl)oxy)-2-methyl-3-butenoic acid; KEGG C14206
M2 (cpd09906): formula C11H11Cl2NO2, charge 0, mass 259.0; SMILES C=CC(C)(O)C(=O)Nc1cc(Cl)cc(Cl)c1; InChIKey FBYYIBNYONAZCU-UHFFFAOYSA-N; synonyms 3',5'-Dichloro-2-hydroxy-2-methylbut-3-enanilide; N-(3,5-Dichlorophenyl)-2-hydroxy-2-methyl-3-butenamide; KEGG C14207
Promegestone (cpd09907): formula C22H30O2, charge 0, mass 326.0; SMILES CCC(=O)[C@@]1(C)CC[C@H]2[C@@H]3CCC4=CC(=O)CCC4=C3CC[C@@]21C; InChIKey QFFCYTLOTYIJMR-XMGTWHOFSA-N; KEGG C14208
4-Androstenediol (cpd09909): formula C19H30O2, charge 0, mass 290.0; SMILES C[C@]12CC[C@H]3[C@@H](CCC4=C[C@@H](O)CC[C@@]43C)[C@@H]1CC[C@@H]2O; InChIKey BTTWKVFKBPAFDK-LOVVWNRFSA-N; synonyms Androst-4-ene-3beta,17beta-diol; KEGG C14210
Butylbenzyl phthalate (cpd09910): formula C19H20O4, charge 0, mass 312.0; SMILES CCCCOC(=O)c1ccccc1C(=O)OCc1ccccc1; InChIKey IRIAEXORFWYRCZ-UHFFFAOYSA-N; synonyms Butyl phenylmethyl 1,2-benzenedicarboxylate; KEGG C14211
Nafoxidine (cpd09911): formula C29H32NO2, charge 1, mass 425.0; SMILES COc1ccc2c(c1)CCC(c1ccccc1)=C2c1ccc(OCC[NH+]2CCCC2)cc1; InChIKey JEYWNNAZDLFBFF-UHFFFAOYSA-O; KEGG C14212
Aurin (cpd09912): formula C19H14O3, charge 0, mass 290.0; SMILES O=C1C=CC(=C(c2ccc(O)cc2)c2ccc(O)cc2)C=C1; InChIKey FYEHYMARPSSOBO-UHFFFAOYSA-N; KEGG C14213
Dibutyl phthalate (cpd09913): formula C16H22O4, charge 0, mass 278.0; SMILES CCCCOC(=O)c1ccccc1C(=O)OCCCC; InChIKey DOIRQSBPFJWKBE-UHFFFAOYSA-N; synonyms 1,2-benzenedicarboxylic acid dibutyl ester; Di-n-butyl phthalate; Dibutyl 1,2-benzenedicarboxylate; benzene-o-dicarboxylic acid di-n-butyl ester; benzenedicarboxylic acid dibutyl ester; butyl phthalate; di-n-butyl phthalate; dibutyl 1,2-benzenedicarboxylate; KEGG C14214; MetaCyc CPD-25697
2,4-Dihydroxybenzophenone (cpd09914): formula C13H10O3, charge 0, mass 214.0; SMILES O=C(c1ccccc1)c1ccc(O)cc1O; InChIKey ZXDDPOHVAMWLBH-UHFFFAOYSA-N; KEGG C14215
Bisphenol S (cpd09915): formula C12H10O4S, charge 0, mass 250.0; SMILES O=S(=O)(c1ccc(O)cc1)c1ccc(O)cc1; InChIKey VPWNQTHUCYMVMZ-UHFFFAOYSA-N; synonyms 1,1'-Sulfonylbis(4-hydroxybenzene); 4,4'-Sulfonyldiphenol; KEGG C14216
1,6-Dimethylnaphthalene (cpd09916): formula C12H12, charge 0, mass 156.0; SMILES Cc1ccc2c(C)cccc2c1; InChIKey CBMXCNPQDUJNHT-UHFFFAOYSA-N; KEGG C14217
1,8-Octanediol (cpd09917): formula C8H18O2, charge 0, mass 146.0; SMILES OCCCCCCCCO; InChIKey OEIJHBUUFURJLI-UHFFFAOYSA-N; synonyms Octane-1,8-diol; KEGG C14218
6-Hydroxyflavanone (cpd09920): formula C15H12O3, charge 0, mass 240.0; SMILES O=C1CC(c2ccccc2)Oc2ccc(O)cc21; InChIKey XYHWPQUEOOBIOW-UHFFFAOYSA-N; KEGG C14221